Protein: CDCA5 (cell division cycle associated 5)
Species: Homo sapiens
Database: PhosphoSitePlus regulatory sites
Protein type: Cell cycle regulation
UniProt: Q96FF9

Modified sites with a known effect (15):
- S21 phosphorylation: RSGPRAPsPTKPLRR | function: molecular association, regulation | process: cell cycle regulation | protein binding: H2A.1 (disrupted); SMC3 (disrupted) | PMID 21878504
- S33 phosphorylation: LRRSQRKsGSELPSI | function: activity, inhibited | process: cell cycle regulation | protein binding: SCC-112 (disrupted) | PMID 23901111
- T48 phosphorylation: LPEIWPKtPSAAAVR | function: molecular association, regulation | process: cell cycle regulation | protein binding: H2A.1 (disrupted); SMC3 (disrupted) | PMID 21878504
- S75 phosphorylation: VEVPAVQsPRRSPRI | function: molecular association, regulation | process: cell cycle regulation | protein binding: H2A.1 (disrupted); SMC3 (disrupted) | PMID 21878504
- S79 phosphorylation: AVQSPRRsPRISFFL | function: molecular association, regulation; activity, inhibited | process: cell cycle regulation | protein binding: SCC-112 (disrupted); H2A.1 (disrupted); SMC3 (disrupted) | PMID 21878504; 23901111
- S83 phosphorylation: PRRSPRIsFFLEKEN | function: activity, inhibited | process: cell cycle regulation | protein binding: SCC-112 (disrupted) | PMID 23901111
- T111 phosphorylation: KTHSVPAtPTSTPVP | domain Sororin | function: molecular association, regulation; activity, inhibited | process: cell cycle regulation | protein binding: SCC-112 (disrupted); H2A.1 (disrupted); SMC3 (disrupted) | PMID 21878504; 23901111
- T115 phosphorylation: VPATPTStPVPNPEA | domain Sororin | function: molecular association, regulation; activity, inhibited | process: cell cycle regulation | protein binding: SCC-112 (disrupted); H2A.1 (disrupted); SMC3 (disrupted) | PMID 21878504; 23901111
- S126 phosphorylation: NPEAESSsKEGELDA | domain Sororin | function: activity, inhibited | process: cell cycle regulation | protein binding: SCC-112 (disrupted) | PMID 23901111
- S139 phosphorylation: DARDLEMsKKVRRSY | domain Sororin | function: activity, inhibited | process: cell cycle regulation | protein binding: SCC-112 (disrupted) | PMID 23901111
- T151 phosphorylation: RSYSRLEtLGSASTS | domain Sororin | function: activity, inhibited | process: cell cycle regulation | protein binding: SCC-112 (disrupted) | PMID 23901111
- T159 phosphorylation: LGSASTStPGRRSCF | domain Sororin | function: molecular association, regulation; activity, inhibited | process: cell cycle regulation | protein binding: SCC-112 (disrupted); H2A.1 (disrupted); SMC3 (disrupted); PLK1 (induced) | PMID 21878504; 21987589; 23901111
- S164 phosphorylation: TSTPGRRsCFGFEGL | domain Sororin | function: activity, inhibited | process: cell cycle regulation | protein binding: SCC-112 (disrupted) | PMID 23901111
- S181 phosphorylation: AEDLSGVsPVVCSKL | domain Sororin | function: molecular association, regulation; activity, inhibited | process: cell cycle regulation | protein binding: SCC-112 (disrupted); H2A.1 (disrupted); SMC3 (disrupted) | PMID 21878504; 23901111
- S209 phosphorylation: DMTLPGIsPPPEKQK | domain Sororin | function: molecular association, regulation | process: cell cycle regulation; carcinogenesis, altered; cell growth, altered | protein binding: H2A.1 (disrupted); SMC3 (disrupted) | PMID 20551060; 21878504
